MNXR160403: Formation of 1-Eicosenoylglycerophosphocholine (Delta 11) , Sn1-Lpc (20:1) by Phospholipase A2

Reaction: phosphatidylcholine(1+) + H2O = R total 2 position + 1-Eicosenoylglycerophosphocholine (Delta 11) ,Sn1-Lpc (20:1)
Not balanced or not checked.

The same reaction in each source database:
- BiGG PCHOLN201_HSPLA2 (Formation of 1-Eicosenoylglycerophosphocholine (Delta 11) , Sn1-Lpc (20:1) by Phospholipase A2): H+ + R total 2 position + 1-Eicosenoylglycerophosphocholine (Delta 11) ,Sn1-Lpc (20:1) = H2O H2O + Phosphatidylcholine (homo sapiens)
